# MK-8719
Type: synthetic organic

Targets:
1. O-GlcNAcase [OGA] (inhibitor, inhibition; pKi 8.1; human; PMID 31487175)
2. O-GlcNAcase [Oga] (inhibitor, inhibition; pEC50 7.3; rat; PMID 31487175)